EC 1.6.5.2, NAD(P)H dehydrogenase (quinone) (SABIO-RK enzyme)
Other names: NAD(P)H:quinone oxidoreductase; menadione reductase; phylloquinone reductase; quinone reductase; dehydrogenase, reduced nicotinamide adenine dinucleotide (phosphate, quinone); DT-diaphorase; flavoprotein NAD(P)H-quinone reductase; menadione oxidoreductase; NAD(P)H dehydrogenase; NAD(P)H menadione reductase; NAD(P)H-quinone dehydrogenase; NAD(P)H-quinone oxidoreductase; NAD(P)H: (quinone-acceptor)oxidoreductase; NAD(P)H: menadione oxidoreductase; NADH-menadione reductase; naphthoquinone reductase; p-benzoquinone reductase; reduced NAD(P)H dehydrogenase; viologen accepting pyridine nucleotide oxidoreductase; vitamin K reductase; diaphorase; reduced nicotinamide-adenine dinucleotide (phosphate) dehydrogenase; vitamin-K reductase; NAD(P)H2 dehydrogenase (quinone); NQO1; QR1; NAD(P)H:(quinone-acceptor) oxidoreductase
Class: Oxidoreductases > Acting on NADH or NADPH > With a quinone or similar compound as acceptor

Reactions measured:
- H+ + NADPH + Acceptor <-> NADP+ + Reduced acceptor
- NADH + H+ + Vitamin K <-> NAD+ + Reduced vitamin K
- H+ + NADPH + Menadione <-> NADP+ + Menadiol
- NADH + H+ + Menadione <-> NAD+ + Menadiol
- NADH + H+ + 2,6-Dichloroindophenol <-> NAD+ + Reduced 2,6-dichlorophenolindophenol
- NADH + Methyl red <-> NAD+ + Reduced methyl red
- NADH + 5-(Aziridin-1-yl)-2,4-dinitrobenzamide <-> NAD+ + 5-(Aziridin-1-yl)-4-(hydroxyamino)-2-nitrobenzamide
- NADH + H+ + 2,6-Dimethyl-1,4-benzoquinone <-> NAD+ + 2,6-Dimethylhydroquinone
- H+ + NADPH + 2,6-Dimethyl-1,4-benzoquinone <-> NADP+ + 2,6-Dimethylhydroquinone
- NADH + H+ + 5-Hydroxy-1,4-naphthoquinone <-> NAD+ + 1,4,5-Naphthalenetriol
- H+ + NADPH + 5-Hydroxy-1,4-naphthoquinone <-> NADP+ + 1,4,5-Naphthalenetriol
- NADH + thio-NAD+ <-> NAD+ + thio-NADH
- NADPH + thio-NAD+ <-> NADP+ + thio-NADH
- H+ + NADPH + 1,4-Benzoquinone <-> NADP+ + Hydroquinone
- H+ + NADPH + 2,3-Dichloro-5,6-dicyano-1,4-benzoquinone <-> NADP+ + 2,3-Dichloro-5,6-dicyanohydroquinone
- H+ + NADPH + Phenyl-1,4-benzoquinone <-> NADP+ + Phenylhydroquinone
- H+ + NADPH + O2 + Hydroquinone <-> H2O + NADP+ + Benzene-1,2,4-triol
- NADH + 2 Hexacyanoferrate(III) <-> NAD+ + H+ + 2 Hexacyanoferrate(II)
- NADPH + 2 Hexacyanoferrate(III) <-> H+ + NADP+ + 2 Hexacyanoferrate(II)
- NADH + H+ + 1,4-Benzoquinone <-> NAD+ + Hydroquinone
- NADPH + Methyl-1,4-benzoquinone <-> NADP+ + Methylhydroquinone